SynGO synapse annotation of Slitrk1
GO-CAM causal activity model. Organism: Mus musculus.
Rationale: Fig.1: "Localization of Slitrk1 at the synapse" - "These analyses revealed that a portion of Slitrk1 protein is found in synaptic membrane fractions (Fig. 1d)" - "Note that Slitrk1 is detected in synaptic fractions including P2, P2* and the postsynaptic densities (PSD)." - Based on the known transmembrane topology of the protein, the "integral component of ... membrane" term was chosen.. Experimental description: "PSD fractionation was performed on hippocampi isolated from 3-4 week old mouse brain as described"

Annotated activities:
1. activity of Slitrk1 [PMID 27273464]
   occurs in: postsynaptic density membrane (part of glutamatergic synapse (part of hippocampal formation)) [PMID 27273464]

Gene products: Slitrk1